Regulated operon: infC-rpmI-rplT-ysdA
Organism: Bacillus subtilis 168
Source: DBTBS 4.1

Genes
Genes Synonyms Direction Genome position Function COG ID
infC
- 2952828..2953349 COG0290J
rpmI
- 2952615..2952815 COG0291J
rplT
- 2952224..2952583 COG0292J
ysdA
- 2951898..2952167 COG3326S

Operon evidence: Northern blotting (1.7 kb transcript)
Reference: Wipat A, et al. (1996), Choonee N, et al. (2007)
Comments: The full-length infC-rpmI-rplT-ysdA transcript is minor; the major transcript has a length of 1.4 kb and includes infC-rpmI-rplT, terminating at the terminator downstream of rplT. Transcriptional readthrough at this terminator was confirmed by RT-PCR experiments. The stem-loop upstream of infC is part of a terminator/antiterminator structure, as shown by Northern blotting, point mutations, lacZ fusions, and in-vitro transcription assays. Binding of the ribosomal protein L20 (RplT) to the nascent mRNA causes transcriptional termination.

Promoters

Binding factor Regulation Location Absolute position Binding seq.(cis-element) Experimental evidence
RplT Negative +19:+73 2953478..2953532 AAGCAGAAGCACCCGCTTCTCACCTGATTGACACATGCATGTAGTTGGCAGGTTG Choonee N, et al. (2007): NB RG SDM, in-vitro assay, OV FT, toeprint
SigA Promoter -37:+2 2953549..2953587 CTTGACTAAAGATCCGGTATTGTGTAGAATAGTTATTGA Choonee N, et al. (2007): PE

Terminator

Terminator sequence Absolute position Position from stop codon Free energy [kcal/mol] Downstream of
ATGTTCGTAGTGTGGGTGTTTTATAATGCCCACACTTTTTGTTTGCCTGC
         >>>>>>>>>>>    <<<<<<<<<<<
2953420..2953445
-617..-592
-16.7
infC
AAAAAGCAGAAAAGCGTTTAACGCTCTTCTGCTTTTTTTGCGAGTTT
     >>>>>>>>>>>>   <<<<<<<<<<<<
2951868..2951894
4..30
-17.7
ysdA
ATAGAGCCGCTCTCCAGCAGAGCGGCTTTTTCTATATAAAG
     >>>>>>>>     <<<<<<<<
2952194..2952214
10..30
-16.5
rplT
